Organism: Escherichia coli K-12 MG1655
Location: Cytoplasm. Cell membrane; Peripheral membrane protein
General function: Involved in 2 iron, 2 sulfur cluster binding
Specific function: Involved in the reduction of ferric iron in cytoplasmic ferrioxamine B

## Metabolites
FAD; FADH2; Ferroxamine; ferroxamine minus Fe(3); Flavin Mononucleotide; FMNH; Hydrogen ion; Iron; Reduced riboflavin; Riboflavin

## References
PMID 9278503, PMID 7610040, PMID 16738553, PMID 9990318

Protein: Ferric iron reductase protein fhuF (fhuF, b4367, UniProt P39405)